Pathway figure: Overview of predicted carbohydrate uptake and metabolism systems in bifidobacteria
Paper: Genomic Insights into Bifidobacteria. Ju-Hoon Lee, et al. Microbiol Mol Biol Rev. 2010 Sep;74(3):378-416. PMC2937518, F4
Possible Homo sapiens genes, matched automatically to the figure's text: FOS, GAL, MIP, PTS

Caption: Overview of predicted carbohydrate uptake and metabolism systems in bifidobacteria. The F6PPK pathway, partial TCA cycle, and UDP-glucose/galactose system (UDP-Gal/Glc) are indicated with different background colors (light yellow for F6PPK, light purple for the partial TCA cycle, and sky blue for the UDP-Glc/Gal system). Blue, ABC transport systems; green, PTS; gray, MFS family; dark purple, major intrinsic protein (MIP) family; orange, GPH cation symporter family. Genes encoding predicted metabolic enzymes from B. longum subsp. longum DJO10A are indicated.
